References for The Amphiphilic Conjugated Polymer Nanoparticle-inducing pores (CPN-P) Family (TC 1.O.5)

Chen, F., P. Manandhar, M.S. Ahmed, S. Chang, N. Panday, H. Zhang, J.H. Moon, and J. He. (2018). Extracellular Surface Potential Mapping by Scanning Ion Conductance Microscopy Revealed Transient Transmembrane Pore Formation Induced by Conjugated Polymer Nanoparticles. Macromol Biosci e1800271. [Epub: Ahead of Print]